MNXR198556: Galactosylglycerol galactohydrolase

Reaction: 3-beta-D-galactosyl-sn-glycerol (MNXM1105770) + H2O (WATER) = alpha-D-galactose (MNXM1364486) + glycerol (MNXM89612)
Mass and charge balanced.
Compounds:
- 3-beta-D-galactosyl-sn-glycerol (MNXM1105770; chebi:15754), C9H18O8, charge 0, SMILES OC[C@@H](O)CO[C@@H]1O[C@H](CO)[C@H](O)[C@H](O)[C@H]1O
- H2O (WATER; mnx:WATER), H2O, charge 0, SMILES [H]O[H]
- alpha-D-galactose (MNXM1364486; chebi:28061), C6H12O6, charge 0, SMILES OC[C@H]1O[C@H](O)[C@H](O)[C@@H](O)[C@H]1O
- glycerol (MNXM89612; chebi:17754), C3H8O3, charge 0, SMILES OCC(O)CO
EC numbers: 3.2.1.22 (alpha-galactosidase)

The same reaction in each source database:
- ModelSEED rxn15143 (Galactosylglycerol galactohydrolase; R01104): H2O + Galactosylglycerol = Glycerol + alpha-D-Galactose
- VMH GALGGH: Water + Galactosylglycerol => D-Galactose + Glycerol
- VMH r0627: Water + Galactosylglycerol => D-Galactose + Glycerol
